EC 3.4.22.60: caspase-7 (BRENDA) (part 2 of 4)
Reaction: strict requirement for an Asp residue at position P1 and has a preferred cleavage sequence of Asp-Glu-Val-Asp-/-

Substrates and products (continued):
- poly(ADP-ribose)polymerase + H2O -> ?; Homo sapiens [Lee 2010]
- poly-ADPribose polymerase 1 + H2O -> poly-ADPribose polymerase 1 peptide fragments (i.e. PARP-1; product: i.e. c-PARP, frgaments of 24 and 89 kDa); Homo sapiens [Bressenot 2009]
- pro-endothelial monocyte-activating polypeptide II + H2O -> endothelial monocyte-activating polypeptide II + ? (pro-endothelial monocyte-activating polypeptide II in which the ASTD cleavage site is changed to the sequence ASTA, is not processed by caspase-7); Mus musculus [Behrensdorf 2000]
- proteasome activator complex subunit 1 + H2O -> ? (SwissProt: Q06323); Homo sapiens [Jang 2007]
- proteasome subunit alpha type-1 + H2O -> ? (SwissProt: P25786); Homo sapiens [Jang 2007]
- proteasome subunit alpha type-2 + H2O -> ? (SwissProt: P25787); Homo sapiens [Jang 2007]
- proteasome subunit alpha type-3 + H2O -> ? (SwissProt: P25788); Homo sapiens [Jang 2007]
- proteasome subunit alpha type-6 + H2O -> ? (SwissProt: P60900); Homo sapiens [Jang 2007]
- sterol regulatory element binding protein-2 + H2O -> ? (SREBP-2 is sterol regulatory element binding protein-2); Mesocricetus auratus [Pai J.T.; Brown M.S.; Goldstein J.L. 1996]
- the preferred cleavage sequence is DEVD-/-; products: (not stated); Homo sapiens [Chang 2000]
- tumor necrosis factor receptor-I + H2O -> ? (mutation E260Q of tumor necrosis factor receptor-I is sufficient to prevent cleavage); Homo sapiens [Ethell 2001]
- valosin-containing protein + H2O -> ? (i.e. VCP or transitional endoplasmic reticulum ATPase, recombinant His-tagged substrate expressed in MCF-7 cells, cleavage at both DELD307 and DELD580, no activity with substrate mutant D307A/D580A); Homo sapiens [Jang 2008]
- VDVAD-7-amido-4-methylcoumarin + H2O -> VDVAD + 7-amino-4-methylcoumarin; Homo sapiens [Karki 2008]
- viral nucleocapsid protein of transmissible gastroenteritis coronovirus + H2O -> ? (cleavage site VVPD359-/-); Homo sapiens [Eleouet 2000]

Activators (+):
- Escherichia coli lipopolysaccharides induce the enzyme in splenocytes; Mus musculus [Lamkanfi 2009]
- TNF-induced caspase-7 activation takes place exclusively within TNF receptosomes; Homo sapiens [Edelmann 2011]
- activation of caspase-7 in macrophages by cleavage through caspase-1 is mediated by bacterial flagellin and absolutely requires a functional host proteins Nlrc4 and Naip5; Mus musculus [Akhter 2009]
- caspase-7 activity not increased by IGF-I; Rattus norvegicus [Yacobi 2004]
- cordycepin induces caspase-7 protein expression, and apoptosis in MA-10 mouse Leydig tumor cells through a caspase-7 dependent pathway, overview; Mus musculus [Jen 2009]
- procaspase-7 is physiologically cleaved and activated by caspase-2, optimal conditions, overview; Homo sapiens [Karki 2008]
- staurosporine induces the enzyme; Cricetulus griseus [Dorai 2009]
- tyrosine kinase TrkA activates caspase-7 in apoptosis; Homo sapiens [Jung 2008]
- 2-(4-methoxyphenyl)-4-(piperazin-1-yl)quinoline (9% stimulation of caspase-7 cleavage of TDP-43 at 0.01 mM); Homo sapiens [Cassel 2012]
- 2-(4-methoxyphenyl)-N-[2-(morpholin-4-yl)ethyl]quinolin-4-amine (4% stimulation of caspase-7 cleavage of TDP-43 at 0.01 mM); Homo sapiens [Cassel 2012]
- apoptosome complex; Homo sapiens [Twiddy 2006]
- caspase 1 (caspase-7 is cleaved and activated by caspase-1. This is mediated by flagellin and requires the host receptors Nlrc4 and Naip5); Mus musculus [Cassidy 2012]
- ceramide; Homo sapiens [Hayashi 2006]
- cytolethal distending toxin (from Actinobacillus actinomycetemcomitans); Homo sapiens [Ohara 2004]
- etoposide; Homo sapiens [Clarke 2005]
- etoposide (procaspase-7 cleavage (= activation of caspase-7), which is abrogated in cells with ectopically expressed p53); Homo sapiens [Chiu 2005]
- FSH (antiapoptotic effect on granulosa cells and a proapoptotic effect on theca-interstitial cells); Rattus norvegicus [Yacobi 2004]
- gonadotropins (increases caspase-7 activity in both theca-interstitial cells and granulosa cells); Rattus norvegicus [Yacobi 2004]
- LH (antiapoptotic effect on granulosa cells and a proapoptotic effect on theca-interstitial cells); Rattus norvegicus [Yacobi 2004]
- N'-[2-(4-ethylphenyl)quinolin-4-yl]-N,N-dimethylethane-1,2-diamine (17% stimulation of caspase-7 cleavage of TDP-43 at 0.01 mM); Homo sapiens [Cassel 2012]
- N'-[2-(4-ethylphenyl)quinolin-4-yl]-N,N-dimethylpropane-1,3-diamine (26% stimulation of caspase-7 cleavage of TDP-43 at 0.01 mM); Homo sapiens [Cassel 2012]
- N'-[2-(4-methoxyphenyl)quinolin-4-yl]-N,N-dimethylethane-1,2-diamine (123% stimulation of caspase-7 cleavage of TDP-43 at 0.01 mM); Homo sapiens [Cassel 2012]
- N'-[2-(4-methoxyphenyl)quinolin-4-yl]-N,N-dimethylpropane-1,3-diamine (117% stimulation of caspase-7 cleavage of TDP-43 at 0.01 mM); Homo sapiens [Cassel 2012]
- N,N-diethyl-N'-[2-(4-ethylphenyl)quinolin-4-yl]propane-1,3-diamine (24% stimulation of caspase-7 cleavage of TDP-43 at 0.01 mM); Homo sapiens [Cassel 2012]
- N,N-diethyl-N'-[2-(4-methoxyphenyl)quinolin-4-yl]propane-1,3-diamine (124% stimulation of caspase-7 cleavage of TDP-43 at 0.01 mM); Homo sapiens [Cassel 2012]
- N6-(2-isopentenyl)adenosine (highly induces enzyme activation); Homo sapiens [Frydrych 2008]
- nitric oxide; Homo sapiens [Hayashi 2006]

Inhibitors (-):
- KI-values higher than 0.01 mM are determined for acetyl-WEHD-aldehyde and acetyl-YVAD-aldehyde and cowpox serin CrmA; Homo sapiens [Garcia-Calvo 1998]
- alphaB-crystallin specifically interacts with and inhibits caspase-3, but not caspase-7; Homo sapiens [Stegh 2008]
- non-selective 1-aminoindan-1,5-dicarboxylic acid and selective (3,4-dihydro-2H-pyrano[2,3-b]quinolin-7-yl)-(cis-4-methoxycyclohexyl) methanone lead to reduced enzyme expression in in the dorsal horn spinal cord by 3 days post-chronic constrictive injury, overview; Rattus norvegicus [Siniscalco 2008]
- (S)-1-(11,11-difluoroundecyl)-5-[1-(2-methoxymethylpyrrolidinyl)sulfonyl]isatin; Homo sapiens [Podichetty 2009]
- (S)-1-(2-fluoroallyl)-5-[1-(2-methoxymethylpyrrolidinyl)sulfonyl]isatin; Homo sapiens [Podichetty 2009]
- (S)-1-(2-fluoroethyl)-5-[1-(2-methoxymethylpyrrolidinyl)sulfonyl]isatin; Homo sapiens [Podichetty 2009]
- (S)-1-(3-chloro-2-hydroxypropyl)-5-[1-(2-methoxymethylpyrrolidinyl)sulfonyl]isatin; Homo sapiens [Podichetty 2009]
- (S)-1-(3-chloropropyl)-5-[1-(2-methoxymethylpyrrolidinyl)sulfonyl]isatin; Homo sapiens [Podichetty 2009]
- (S)-1-(3-fluorobutyl)-5-[1-(2-methoxymethylpyrrolidinyl)sulfonyl]isatin; Homo sapiens [Podichetty 2009]
- (S)-1-(3-fluoropropyl)-5-[1-(2-methoxymethylpyrrolidinyl)sulfonyl]isatin; Homo sapiens [Podichetty 2009]
- (S)-1-(3-hydroxypropyl)-5-[1-(2-methoxymethylpyrrolidinyl)sulfonyl]isatin; Homo sapiens [Podichetty 2009]
- (S)-1-(4-fluorobutyl)-5-[1-(2-methoxymethylpyrrolidinyl)sulfonyl]isatin; Homo sapiens [Podichetty 2009]
- (S)-1-(4-hydroxybutyl)-5-[1-(2-methoxymethylpyrrolidinyl)sulfonyl]isatin; Homo sapiens [Podichetty 2009]
- (S)-1-[3-(3-hydroxypropoxy)propyl]-5-[1-(2-methoxymethylpyrrolidinyl)sulfonyl]isatin; Homo sapiens [Podichetty 2009]
- (S)-1-[3-[3-(2-fluoroethoxy)propoxy]propyl]-5-[1-(2-methoxymethylpyrrolidinyl)-sulfonyl]isatin; Homo sapiens [Podichetty 2009]
- (S)-1-butyl-5-[1-(2-methoxymethylpyrrolidinyl)sulfonyl]isatin; Homo sapiens [Podichetty 2009]
- (S)-1-ethyl-5-[1-(2-methoxymethylpyrrolidinyl)sulfonyl]isatin; Homo sapiens [Podichetty 2009]
- (S)-3,3-difluoro-1-(3-fluoropropyl)-5-[1-(2-methoxymethylpyrrolidinyl)sulfonyl]indolin-2-one; Homo sapiens [Podichetty 2009]
- (S)-3,5-bis-trifluoromethylbenzyl-5-[1-(2-methoxymethylpyrrolidinyl)sulfonyl]isatin; Homo sapiens [Podichetty 2009]
- (S)-3-[5-[1-(2-methoxymethylpyrrolidinyl)sulfonyl]-2,3-dioxoindolin-1-yl]propanoic acid; Homo sapiens [Podichetty 2009]
- (S)-3-[5-[1-(2-methoxymethylpyrrolidinyl)sulfonyl]-2,3-dioxoindolin-1-yl]propyl methanesulfonate; Homo sapiens [Podichetty 2009]
- (S)-4-[5-[1-(2-methoxymethylpyrrolidinyl)sulfonyl]-2,3-dioxoindolin-1-yl]butyl 4-methyl-benzenesulfonate; Homo sapiens [Podichetty 2009]
- (S)-4-fluorobenzyl-5-[1-(2-methoxymethylpyrrolidinyl)sulfonyl]isatin; Homo sapiens [Podichetty 2009]
- (S)-4-trifluoromethylbenzyl-5-[1-(2-methoxymethylpyrrolidinyl)sulfonyl]isatin; Homo sapiens [Podichetty 2009]
- (S)-5-[1-(2-methoxymethylpyrrolidinyl)sulfonyl]-1-(3,3,3-trifluoropropyl)isatin; Homo sapiens [Podichetty 2009]
- (S)-5-[1-(2-methoxymethylpyrrolidinyl)sulfonyl]-1-(3,4,4-trifluorobut-3-enyl)isatin; Homo sapiens [Podichetty 2009]
- (S)-5-[1-(2-methoxymethylpyrrolidinyl)sulfonyl]-1-(4,4,4-trifluorobutyl)isatin; Homo sapiens [Podichetty 2009]
- (S)-5-[1-(2-methoxymethylpyrrolidinyl)sulfonyl]-1-methylisatin; Homo sapiens [Podichetty 2009]
- (S)-5-[1-(2-methoxymethylpyrrolidinyl)sulfonyl]-1-propylisatin; Homo sapiens [Podichetty 2009]
- 2-[(2-acetylphenyl)sulfanyl]benzoic acid (noncompetitive); Homo sapiens [Vance 2017]
- 5-[1-(2-methoxymethylpyrrolidinyl)sulfonyl]isatin; Homo sapiens [Podichetty 2009]
- [2-(phenylsulfanyl)phenyl]acetic acid; Homo sapiens [Vance 2017]
- AC-DEVD-aldehyde inhibitor; Homo sapiens [Goode 2005]
- Ac-DEVD-CHO; Homo sapiens, Xenopus laevis [Ohara 2004, Clarke 2005, Miscione 2010]
- Ac-DEVD-fluoromethylketone (a caspase-7 inhibitor); Homo sapiens [Soares 2011]
- AC-DQTD-CHO; Homo sapiens [Ohara 2004]
- Ac-Val-Ala-Asp-fluoromethylketone; Homo sapiens [Ohara 2004]
- acetyl-AEVD-aldehyde; Homo sapiens [Garcia-Calvo 1998]
- acetyl-Ala-Pro-Nle-Asp-aldehyde; Homo sapiens [Kisselev 2003]
- acetyl-DEVD-aldehyde; Homo sapiens [Garcia-Calvo 1998, Talanian 1997, Margolin 1997]
- acetyl-IETD-aldehyde; Homo sapiens [Garcia-Calvo 1998]
- Bcl2L12 (is a direct caspase-7-binding and inhibitory protein affecting effector caspase activation, knockdown of Bcl2L12 or to a lesser extent of XIAP and Bcl-2 results in enhanced caspase-7 activation, regulation, overview); Homo sapiens [Stegh 2008]
- benzyloxycarbonyl-Asp-Glu-Val-Asp-fluoromethyl ketone; Homo sapiens [Jang 2007]
- benzyloxycarbonyl-ASTD-fluoromethylketone (0.01 mM, complete inhibition of cleavage of pro-endothelial monocyte-activating polypeptide II); Mus musculus [Behrensdorf 2000]
- benzyloxycarbonyl-DEVD-chloromethylketone (0.01 mM, complete inhibition); Mus musculus [Behrensdorf 2000]
- benzyloxycarbonyl-Pro-Nle-Asp-aldehyde; Homo sapiens [Kisselev 2003]
- benzyloxycarbonyl-VAD-[(2,6-dichlorobenzoyl)-oxy]methyl ketone; Homo sapiens [Margolin 1997]
- benzyloxycarbonyl-VAD-fluoromethylketone (t1/2 at 0.001 mM is 98 s); Homo sapiens [Garcia-Calvo 1998]
- benzyloxycarbonyl-Val-Ala-Asp-fluoromethylketone; Homo sapiens [Schweigreiter 2007]
- Boc-Asp-fluoromethylketone; Mus musculus [Brentnall 2013]
- carbobenzyloxy-DEVD-fluoromethyl ketone (blocks activation of caspase-7); Homo sapiens [Jang 2008]
- cowpox seroin CrmA (very weak inhibitor); Homo sapiens [Fernandes-Alnemri 1995]
- DEVD-aldehyde (potent inhibitor); Homo sapiens [Fernandes-Alnemri 1995]
- DEVD-CHO; Homo sapiens [Chiu 2005]
- DEVD-fluoromethylketone (more specific than YVAD-cmk); Homo sapiens [Bae 2001]
- ketonic peptides (in the straight-chain aliphatic series, increasing inhibition with increasing chain length, for the unsubstituted aromatic P1' inhibitors increasing potency with decreasing linker length); Homo sapiens [Goode 2005]
- N-acetyl-Trp-Glu-His-Asp-CHO; Homo sapiens [Agniswamy 2009]
- N-acetyl-Tyr-Val-Ala-Asp-CHO; Homo sapiens [Agniswamy 2009]
- N-alpha-tosyl-L-lysyl-chloromethylketone (i.e. TLCK, substantially inhibits caspase-7 enzymatic DEVDase activity, but does not affect caspase-7 processing in cells exposed to pro-apoptotic inducing stimuli, irreversibly alkylates cysteine residues of the active site of cysteine proteases); Homo sapiens [Frydrych 2008]
- N-carbobenzyloxy-VAD-fluoromethyl ketone (a general caspase inhibitor); Mus musculus [Jen 2009]
- N-tosyl-L-phenylalanyl-chloromethylketone (i.e. TPCK, enhances caspase-7 processing although it substantially inhibits caspase-7 enzymatic DEVDase activity in HL-60 cells exposed to various cell death inducing stimuli, irreversibly alkylates cysteine residues of the active site of cysteine proteases); Homo sapiens [Frydrych 2008]
- X-linked inhibitor of apoptosis; Homo sapiens [Twiddy 2006]
- XIAP inhibitors (peptide inhibitors); Cricetulus griseus [Dorai 2009]
- YVAD-aldehyde (weak inhibitor); Homo sapiens [Fernandes-Alnemri 1995]
- YVAD-chloromethylketone; Homo sapiens [Bae 2001]
- Z-DEVD-fluoromethylketone; Homo sapiens [Mills 2012]
- Z-DEVD-fluoromethylketone (a caspase-3 and caspase-7 inhibitor); Homo sapiens [Majerciak 2010]
- Z-VAD-fluoromethylketone (a Pan caspase inhibitor); Homo sapiens [Soares 2011]
- Z-VAD-fluoromethylketone (a pan-caspase inhibitor); Homo sapiens [Majerciak 2010]
- Z-VAD-fluoromethylketone (irreversible inhibitor); Homo sapiens [Boucher 2012]
- Z-Val-Ala-Asp-fluoromethylketone; Rattus norvegicus, Homo sapiens [Yacobi 2004, Clarke 2005, Twiddy 2006]
- Z-Val-Ala-Asp-fluoromethylketone (inhibits Enterovirus 70-induced apoptosis and virus release, but not intracellular viral production); Homo sapiens [Chen 2006]

Ki:
- 0.0000016 mM for acetyl-DEVD-aldehyde (pH 7.5, 25°C); Homo sapiens [Garcia-Calvo 1998]
- 0.0000018 mM for DEVD-aldehyde (pH 7.5, 37°C); Homo sapiens [Fernandes-Alnemri 1995]
- 0.000035 mM for acetyl-DEVD-aldehyde (pH 7.5); Homo sapiens [Talanian 1997]
- 0.000425 mM for acetyl-AEVD-aldehyde (pH 7.5, 25°C); Homo sapiens [Garcia-Calvo 1998]
- 0.00328 mM for acetyl-IETD-aldehyde (pH 7.5, 25°C); Homo sapiens [Garcia-Calvo 1998]
- 0.0044 mM for N-acetyl-Trp-Glu-His-Asp-CHO; Homo sapiens [Agniswamy 2009]
- 0.0124 mM for N-acetyl-Tyr-Val-Ala-Asp-CHO; Homo sapiens [Agniswamy 2009]
- 0.126 mM for benzyloxycarbonyl-Pro-Nle-Asp-aldehyde (pH 7.5, 25°C); Homo sapiens [Kisselev 2003]
- 0.133 mM for acetyl-Ala-Pro-Nle-Asp-aldehyde (pH 7.5); Homo sapiens [Kisselev 2003]
- 0.667 mM for [2-(phenylsulfanyl)phenyl]acetic acid (pH not specified in the publication, temperature not specified in the publication); Homo sapiens [Vance 2017]
- 5.5 mM for 2-[(2-acetylphenyl)sulfanyl]benzoic acid (pH not specified in the publication, temperature not specified in the publication); Homo sapiens [Vance 2017]

IC50:
- 0.0000068 mM for (S)-1-(3-fluorobutyl)-5-[1-(2-methoxymethylpyrrolidinyl)sulfonyl]isatin; Homo sapiens [Podichetty 2009]
- 0.0000081 mM for (S)-1-butyl-5-[1-(2-methoxymethylpyrrolidinyl)sulfonyl]isatin; Homo sapiens [Podichetty 2009]
- 0.000011 mM for (S)-1-(4-hydroxybutyl)-5-[1-(2-methoxymethylpyrrolidinyl)sulfonyl]isatin; Homo sapiens [Podichetty 2009]
- 0.000011 mM for (S)-4-trifluoromethylbenzyl-5-[1-(2-methoxymethylpyrrolidinyl)sulfonyl]isatin; Homo sapiens [Podichetty 2009]
- 0.000028 mM for (S)-1-(4-fluorobutyl)-5-[1-(2-methoxymethylpyrrolidinyl)sulfonyl]isatin; Homo sapiens [Podichetty 2009]
- 0.000029 mM for (S)-4-[5-[1-(2-methoxymethylpyrrolidinyl)sulfonyl]-2,3-dioxoindolin-1-yl]butyl 4-methyl-benzenesulfonate; Homo sapiens [Podichetty 2009]
- 0.00004 mM for (S)-5-[1-(2-methoxymethylpyrrolidinyl)sulfonyl]-1-(3,3,3-trifluoropropyl)isatin; Homo sapiens [Podichetty 2009]
- 0.000044 mM for (S)-4-fluorobenzyl-5-[1-(2-methoxymethylpyrrolidinyl)sulfonyl]isatin; Homo sapiens [Podichetty 2009]
- 0.000052 mM for (S)-1-(3-hydroxypropyl)-5-[1-(2-methoxymethylpyrrolidinyl)sulfonyl]isatin; Homo sapiens [Podichetty 2009]
- 0.000058 mM for (S)-5-[1-(2-methoxymethylpyrrolidinyl)sulfonyl]-1-propylisatin; Homo sapiens [Podichetty 2009]
- 0.000079 mM for (S)-1-(3-chloropropyl)-5-[1-(2-methoxymethylpyrrolidinyl)sulfonyl]isatin; Homo sapiens [Podichetty 2009]
- 0.0001 mM for (S)-5-[1-(2-methoxymethylpyrrolidinyl)sulfonyl]-1-(4,4,4-trifluorobutyl)isatin; Homo sapiens [Podichetty 2009]
- 0.000111 mM for (S)-1-(11,11-difluoroundecyl)-5-[1-(2-methoxymethylpyrrolidinyl)sulfonyl]isatin; Homo sapiens [Podichetty 2009]
- 0.000123 mM for (S)-1-(3-chloro-2-hydroxypropyl)-5-[1-(2-methoxymethylpyrrolidinyl)sulfonyl]isatin; Homo sapiens [Podichetty 2009]
- 0.000129 mM for (S)-3-[5-[1-(2-methoxymethylpyrrolidinyl)sulfonyl]-2,3-dioxoindolin-1-yl]propanoic acid; Homo sapiens [Podichetty 2009]
- 0.000135 mM for (S)-3,5-bis-trifluoromethylbenzyl-5-[1-(2-methoxymethylpyrrolidinyl)sulfonyl]isatin; Homo sapiens [Podichetty 2009]
- 0.00017 mM for 5-[1-(2-methoxymethylpyrrolidinyl)sulfonyl]isatin; Homo sapiens [Podichetty 2009]
- 0.000178 mM for (S)-5-[1-(2-methoxymethylpyrrolidinyl)sulfonyl]-1-(3,4,4-trifluorobut-3-enyl)isatin; Homo sapiens [Podichetty 2009]
- 0.000217 mM for (S)-3-[5-[1-(2-methoxymethylpyrrolidinyl)sulfonyl]-2,3-dioxoindolin-1-yl]propyl methanesulfonate; Homo sapiens [Podichetty 2009]
- 0.000266 mM for (S)-1-(2-fluoroallyl)-5-[1-(2-methoxymethylpyrrolidinyl)sulfonyl]isatin; Homo sapiens [Podichetty 2009]
- 0.000304 mM for (S)-5-[1-(2-methoxymethylpyrrolidinyl)sulfonyl]-1-methylisatin; Homo sapiens [Podichetty 2009]
- 0.000319 mM for (S)-1-ethyl-5-[1-(2-methoxymethylpyrrolidinyl)sulfonyl]isatin; Homo sapiens [Podichetty 2009]
- 0.00144 mM for (S)-1-(3-fluoropropyl)-5-[1-(2-methoxymethylpyrrolidinyl)sulfonyl]isatin; Homo sapiens [Podichetty 2009]
- 0.00294 mM for (S)-1-(2-fluoroethyl)-5-[1-(2-methoxymethylpyrrolidinyl)sulfonyl]isatin; Homo sapiens [Podichetty 2009]
- 0.00564 mM for (S)-3,3-difluoro-1-(3-fluoropropyl)-5-[1-(2-methoxymethylpyrrolidinyl)sulfonyl]indolin-2-one; Homo sapiens [Podichetty 2009]
- 0.0194 mM for (S)-1-[3-[3-(2-fluoroethoxy)propoxy]propyl]-5-[1-(2-methoxymethylpyrrolidinyl)-sulfonyl]isatin; Homo sapiens [Podichetty 2009]
- 0.113 mM for (S)-1-[3-(3-hydroxypropoxy)propyl]-5-[1-(2-methoxymethylpyrrolidinyl)sulfonyl]isatin; Homo sapiens [Podichetty 2009]
- 0.637 mM for [2-(phenylsulfanyl)phenyl]acetic acid (pH not specified in the publication, temperature not specified in the publication); Homo sapiens [Vance 2017]
- 3.98 mM for 2-[(2-acetylphenyl)sulfanyl]benzoic acid (pH not specified in the publication, temperature not specified in the publication); Homo sapiens [Vance 2017]

KM:
- binding between the mutant 24casp7 isozyme and the vDEVDc biosensor occurs exponentially; Homo sapiens [Li 2008]
- 0.0054 mM for Ac-VEID-7-amido-4-methylcoumarin (Y230V/W232Y/S234V/Q276D, pH not specified in the publication, temperature not specified in the publication); Homo sapiens [Hill 2016]
- 0.012 mM for acetyl-DEVD-4-nitroanilide (pH 7.5, 30°C); Homo sapiens [Talanian 1997]
- 0.015 mM for acetyl-DEVD-7-amido-4-methylcoumarin (pH 7.0); Homo sapiens [Garcia-Calvo 1999]
- 0.0298 mM for N-acetyl-DEVD-7-amido-4-fluoromethylcoumarin (mutant enzyme K40A, in 10 mM PIPES (pH 7.4), 100 mM NaCl, 10% sucrose (w/v), 0.1% CHAPS, 1 mM EDTA and 10 mM dithiothreitol, at 37°C); Homo sapiens [Boucher 2012]
- 0.0309 mM for N-acetyl-DEVD-7-amido-4-trifluoromethylcoumarin (pH 7.2, 37°C); Homo sapiens [Martini 2017]
- 0.0319 mM for N-acetyl-DEVD-7-amido-4-fluoromethylcoumarin (wild type enzyme, in 10 mM PIPES (pH 7.4), 100 mM NaCl, 10% sucrose (w/v), 0.1% CHAPS, 1 mM EDTA and 10 mM dithiothreitol, at 37°C); Homo sapiens [Boucher 2012]
- 0.0357 mM for N-acetyl-DEVD-7-amido-4-fluoromethylcoumarin (mutant enzyme K38A, in 10 mM PIPES (pH 7.4), 100 mM NaCl, 10% sucrose (w/v), 0.1% CHAPS, 1 mM EDTA and 10 mM dithiothreitol, at 37°C); Homo sapiens [Boucher 2012]
- 0.0366 mM for N-acetyl-DEVD-7-amido-4-fluoromethylcoumarin (mutant enzyme K39A, in 10 mM PIPES (pH 7.4), 100 mM NaCl, 10% sucrose (w/v), 0.1% CHAPS, 1 mM EDTA and 10 mM dithiothreitol, at 37°C); Homo sapiens [Boucher 2012]
- 0.0375 mM for N-acetyl-DEVD-7-amido-4-fluoromethylcoumarin (mutant enzyme S37A, in 10 mM PIPES (pH 7.4), 100 mM NaCl, 10% sucrose (w/v), 0.1% CHAPS, 1 mM EDTA and 10 mM dithiothreitol, at 37°C); Homo sapiens [Boucher 2012]
- 0.041 mM for Ac-DEVD-7-amido-4-methylcoumarin (Y230V/W232Y/S234V/Q276D, pH not specified in the publication, temperature not specified in the publication); Homo sapiens [Hill 2016]
- 0.041 mM for Ac-DEVD-7-amido-4-methylcoumarin (wild-type, pH not specified in the publication, temperature not specified in the publication); Homo sapiens [Hill 2016]
- 0.0478 mM for N-acetyl-DEVD-7-amido-4-fluoromethylcoumarin (mutant enzyme K41A, in 10 mM PIPES (pH 7.4), 100 mM NaCl, 10% sucrose (w/v), 0.1% CHAPS, 1 mM EDTA and 10 mM dithiothreitol, at 37°C); Homo sapiens [Boucher 2012]
- 0.0605 mM for acetyl-DEVD-7-amido-4-fluoromethylcoumarin (pH 7.2, 37°C); Homo sapiens [Denault 2003]
- 0.0646 mM for acetyl-DEVD-4-nitroanilide (pH 7.2, 37°C); Homo sapiens [Denault 2003]
- 0.0687 mM for N-acetyl-DEVD-7-amido-4-fluoromethylcoumarin (mutant enzyme D23A, in 10 mM PIPES (pH 7.4), 100 mM NaCl, 10% sucrose (w/v), 0.1% CHAPS, 1 mM EDTA and 10 mM dithiothreitol, at 37°C); Homo sapiens [Boucher 2012]
- 0.0848 mM for N-acetyl-Asp-Glu-Val-Asp-p-nitroanilide (mutant protein with thrombin cleavage sites (LVPRGS) at residues 20-25 and inserted after Asp-203, processed with thrombin); Homo sapiens [Lee 2010]
- 0.1 mM for acetyl-DEVD-7-amido-4-methylcoumarin (pH 7.5); Homo sapiens [Garcia-Calvo 1999]
- 0.111 mM for N-acetyl-Asp-Glu-Val-Asp-p-nitroanilide (wild-type protein); Homo sapiens [Lee 2010]
- 0.1193 mM for N-acetyl-Asp-Glu-Val-Asp-p-nitroanilide (mutant protein with thrombin cleavage sites (LVPRGS) at residues 20-25 and inserted after Asp-203); Homo sapiens [Lee 2010]
- 0.125 mM for acetyl-VDQVDGW-amide (pH 7.5, 30°C); Homo sapiens [Talanian 1997]
- 0.13 mM for acetyl-DQMD-4-nitroanilide (pH 7.5, 30°C); Homo sapiens [Talanian 1997]
- 0.13 mM for acetyl-VQVDGW-amide (pH 7.5, 30°C); Homo sapiens [Garcia-Calvo 1999]
- 0.2 mM for Ac-VEID-7-amido-4-methylcoumarin (wild-type, value above 0.2 mM, pH not specified in the publication, temperature not specified in the publication); Homo sapiens [Hill 2016]
- 0.2 mM for acetyl-VDVAD-4-nitroanilide (pH 7.5, 30°C); Homo sapiens [Talanian 1997]
- 0.209 mM for N-acetyl-PEVD-7-amido-4-trifluoromethylcoumarin (pH 7.2, 37°C); Homo sapiens [Martini 2017]
- 0.2193 mM for Ac-DVAD-p-nitroanilide; Homo sapiens [Fang 2006]
- 0.3149 mM for Ac-VDVAD-p-nitroanilide; Homo sapiens [Fang 2006]
- 0.3239 mM for Ac-LDVAD-p-nitroanilide; Homo sapiens [Fang 2006]
- 0.415 mM for N-acetyl-Asp-Glu-Val-Asp-p-nitroanilide (mutant protein with thrombin cleavage sites (LVPRGS) at residues 20-25 and 195-200, processed with thrombin); Homo sapiens [Lee 2010]
- 0.49 mM for acetyl-YEVD-4-nitroanilide (pH 7.5, 30°C); Homo sapiens [Talanian 1997]
- 0.57 mM for acetyl-YEID-4-nitroanilide (pH 7.5, 30°C); Homo sapiens [Talanian 1997]
- 0.9365 mM for N-acetyl-Asp-Glu-Val-Asp-p-nitroanilide (mutant protein with thrombin cleavage sites (LVPRGS) at residues 20-25 and 195-200); Homo sapiens [Lee 2010]
- 2.1 mM for acetyl-YQVD-4-nitroanilide (pH 7.5, 30°C); Homo sapiens [Talanian 1997]
- 3.1 mM for acetyl-VDQQD-4-nitroanilide (pH 7.5, 30°C); Homo sapiens [Talanian 1997]

References:
[Garcia-Calvo 1998] Garcia-Calvo, M.; Peterson, E.P.; Leiting, B.; Ruel, R.; Nicholson, D.W.; Thornberry, N.A. Inhibition of human caspases by peptide-based and macromolecular inhibitors (1998), J. Biol. Chem., 273, 32608-32613.
[Garcia-Calvo 1999] Garcia-Calvo, M.; Peterson, E.P.; Rasper, D.M.; Vaillancourt, J.P.; Zamboni, R.; Nicholson, D.W.; Thornberry, N.A. Purification and catalytic properties of human caspase family members (1999), Cell Death Differ., 6, 362-369.
[Chang 2000] Chang, H.Y.; Yang, X. Proteases from cell suicide: functions and regulation of caspases (2000), Microbiol. Mol. Biol. Rev., 64, 821-846.
[Eleouet 2000] Eleouet, J.F.; Slee, E.A.; Saurini, F.; Castagne, N.; Poncet, D.; Garrido, C.; Solary, E.; Martin, S.J. The viral nucleocapsid protein of transmissible gastroenteritis coronavirus (TGEV) is cleaved by caspase-6 and -7 during TGEV-induced apoptosis (2000), J. Virol., 74, 3975-3983.
[Talanian 1997] Talanian, R.V.; Quinlan, C.; Trautz, S.; Hackett, M.C.; Mankovich, J.A.; Banach, D.; Ghayur, T.; Brady, K.D.; Wong, W.W. Substrate specificities of caspase family proteases (1997), J. Biol. Chem., 272, 9677-9682.
[Margolin 1997] Margolin, N.; Raybuck, S.A.; Wilson, K.P.; Chen, W.; Fox, T.; Gu, Y.; Livingston, D.J. Substrate and inhibitor specificity of interleukin-1beta-converting enzyme and related caspases (1997), J. Biol. Chem., 272, 7223-7228.
[Bae 2001] Bae, S.S.; Choi, J.H.; Oh, Y.S.; Perry, D.K.; Ryu, S.H.; Suh, P.G. Proteolytic cleavage of epidermal growth factor receptor by caspases (2001), FEBS Lett., 491, 16-20.
[Kisselev 2003] Kisselev, A.F.; Garcia-Calvo, M.; Overkleeft, H.S.; Peterson, E.; Pennington, M.W.; Ploegh, H.L.; Thornberry, N.A.; Goldberg, A.L. the caspase-like sites of proteasomes, their substrate specificity, new inhibitors and substrates, and allosteric interactions with the trypsin-like sites (2003), J. Biol. Chem., 278, 35869-35877.
[Fernandes-Alnemri 1995] Fernandes-Alnemri, T.; Takahashi, A.; Armstrong, R.C.; Krebs, J.; Fritz, L.C.; Tomaselli, K.J.; Wang, L.; Yu, Z.; Croce, C.M.; Salveson, G.; Earnshaw, W.C.; Litwack, G.; Alnemri, E.S. Mch3, a novel human apoptotic cysteine protease highly related to CPP32 (1995), Cancer Res., 55, 6045-6052.
[Pai J.T.; Brown M.S.; Goldstein J.L. 1996] Pai J.T.; Brown M.S.; Goldstein J.L. Purification and cDNA cloning of a second apoptosis-related cysteine protease that cleaves and activates sterol regulatory element binding proteins (1996), Proc. Natl. Acad. Sci. USA, 93, 5437-5442.
[Ethell 2001] Ethell, D.W.; Bossy-Wetzel, E.; Bredesen, D.E. Caspase 7 can cleave tumor necrosis factor receptor-I (p60) at a non-consensus motif, in vitro (2001), Biochim. Biophys. Acta, 1541, 231-238.
[Behrensdorf 2000] Behrensdorf, H.A.; van de Craen, M.; Knies, U.E.; Vandenabeele, P.; Clauss, M. The endothelial monocyte-activating polypeptide II (EMAP II) is a substrate for caspase-7 (2000), FEBS Lett., 466, 143-147.
[Denault 2003] Denault, J.B.; Salvesen, G.S. Human caspase-7 activity and regulation by its N-terminal peptide (2003), J. Biol. Chem., 278, 34042-34050.
[Chiu 2005] Chiu, C.C.; Lin, C.H.; Fang, K. Etoposide (VP-16) sensitizes p53-deficient human non-small cell lung cancer cells to caspase-7-mediated apoptosis (2005), Apoptosis, 10, 643-650.
[Yacobi 2004] Yacobi, K.; Wojtowicz, A.; Tsafriri, A.; Gross, A. Gonadotropins enhance caspase-3 and -7 activity and apoptosis in the theca-interstitial cells of rat preovulatory follicles in culture (2004), Endocrinology, 145, 1943-1951.
[Ohara 2004] Ohara, M.; Hayashi, T.; Kusunoki, Y.; Miyauchi, M.; Takata, T.; Sugai, M. Caspase-2 and caspase-7 are involved in cytolethal distending toxin-induced apoptosis in Jurkat and MOLT-4 T-cell lines (2004), Infect. Immun., 72, 871-879.
[Clarke 2005] Clarke, C.A; Bennett, L.N.; Clarke, P.R. Cleavage of claspin by caspase-7 during apoptosis inhibits the Chk1 pathway (2005), J. Biol. Chem., 280, 35337-35345.
[Twiddy 2006] Twiddy, D.; Cohen, G.M.; Macfarlane, M.; Cain, K. Caspase-7 is directly activated by the approximately 700-kDa apoptosome complex and is released as a stable XIAP-caspase-7 approximately 200-kDa complex (2006), J. Biol. Chem., 281, 3876-3888.
[Fang 2006] Fang, B.; Boross, P.I.; Tozser, J.; Weber, I.T. Structural and kinetic analysis of caspase-3 reveals role for S5 binding site in substrate recognition (2006), J. Mol. Biol., 360, 654-666.
[Hayashi 2006] Hayashi, N.; Shirakura, H.; Uehara, T.; Nomura, Y. Relationship between SUMO-1 modification of caspase-7 and its nuclear localization in human neuronal cells (2006), Neurosci. Lett., 397, 5-9.
[Goode 2005] Goode, D.R.; Sharma, A.K.; Hergenrother, P.J. Using peptidic inhibitors to systematically probe the S1 site of caspase-3 and caspase-7 (2005), Org. Lett., 7, 3529-3532.
[Chen 2006] Chen, D.; Texada, D.E.; Duggan, C.; Deng, Y.; Redens, T.B.; Langford, M.P. Caspase-3 and -7 mediate apoptosis of human Chang's conjunctival cells induced by enterovirus 70 (2006), Virology, 347, 307-322.
[Jang 2007] Jang, M.; Park, B.C.; Lee, A.Y.; Na, K.S.; Kang, S.; Bae, K.H.; Myung, P.K.; Chung, B.C.; Cho, S.; Lee, d.o.H.; Park, S.G. Caspase-7 mediated cleavage of proteasome subunits during apoptosis (2007), Biochem. Biophys. Res. Commun., 363, 388-394.
[Schweigreiter 2007] Schweigreiter, R.; Stasyk, T.; Contarini, I.; Frauscher, S.; Oertle, T.; Klimaschewski, L.; Huber, L.A.; Bandtlow, C.E. Phosphorylation-regulated cleavage of the reticulon protein Nogo-B by caspase-7 at a noncanonical recognition site (2007), Proteomics, 7, 4457-4467.
[Li 2008] Li, I.T.; Pham, E.; Chiang, J.J.; Truong, K. FRET evidence that an isoform of caspase-7 binds but does not cleave its substrate (2008), Biochem. Biophys. Res. Commun., 373, 325-329.
[Podichetty 2009] Podichetty, A.K.; Faust, A.; Kopka, K.; Wagner, S.; Schober, O.; Schaefers, M.; Haufe, G. Fluorinated isatin derivatives. Part 1: synthesis of new N-substituted (S)-5-[1-(2-methoxymethylpyrrolidinyl)sulfonyl]isatins as potent caspase-3 and -7 inhibitors (2009), Bioorg. Med. Chem., 17, 2680-2688.
[Dorai 2009] Dorai, H.; Kyung, Y.S.; Ellis, D.; Kinney, C.; Lin, C.; Jan, D.; Moore, G.; Betenbaugh, M.J. Expression of anti-apoptosis genes alters lactate metabolism of chinese hamster ovary cells in culture (2009), Biotechnol. Bioeng., 103, 592-608.
[Lamkanfi 2009] Lamkanfi, M.; Moreira, L.O.; Makena, P.; Spierings, D.C.; Boyd, K.; Murray, P.J.; Green, D.R.; Kanneganti, T.D. Caspase-7 deficiency protects from endotoxin-induced lymphocyte apoptosis and improves survival (2009), Blood, 113, 2742-2745.
[Jen 2009] Jen, C.Y.; Lin, C.Y.; Leu, S.F.; Huang, B.M. Cordycepin induced MA-10 mouse Leydig tumor cell apoptosis through caspase-9 pathway (2009), Evid. Based. Complement Alternat. Med., 2009, 1-10.
[Frydrych 2008] Frydrych, I.; Mlejnek, P. Serine protease inhibitors N-alpha-tosyl-L-lysinyl-chloromethylketone (TLCK) and N-tosyl-L-phenylalaninyl-chloromethylketone (TPCK) do not inhibit caspase-3 and caspase-7 processing in cells exposed to pro-apoptotic inducing stimuli (2008), J. Cell. Biochem., 105, 1501-1506.
[Bressenot 2009] Bressenot, A.; Marchal, S.; Bezdetnaya, L.; Garrier, J.; Guillemin, F.; Plenat, F. Assessment of apoptosis by immunohistochemistry to active caspase-3, active caspase-7, or cleaved PARP in monolayer cells and spheroid and subcutaneous xenografts of human carcinoma (2009), J. Histochem. Cytochem., 57, 289-300.
[Jung 2008] Jung, E.J.; Kim, D.R. Apoptotic cell death in TrkA-overexpressing cells: kinetic regulation of ERK phosphorylation and caspase-7 activation (2008), Mol. Cells, 26, 12-17.
[Jang 2008] Jang, M.; Park, B.C.; Kang, S.; Lee, d.o..H.; Cho, S.; Lee, S.C.; Bae, K.H.; Park, S.G. Mining of caspase-7 substrates using a degradomic approach (2008), Mol. Cells, 26, 152-157.
[Siniscalco 2008] Siniscalco, D.; Giordano, C.; Fuccio, C.; Luongo, L.; Ferraraccio, F.; Rossi, F.; de Novellis, V.; Roth, K.A.; Maione, S. Involvement of subtype 1 metabotropic glutamate receptors in apoptosis and caspase-7 over-expression in spinal cord of neuropathic rats (2008), Pharmacol. Res., 57, 223-233.
[Akhter 2009] Akhter, A.; Gavrilin, M.A.; Frantz, L.; Washington, S.; Ditty, C.; Limoli, D.; Day, C.; Sarkar, A.; Newland, C.; Butchar, J.; Marsh, C.B.; Wewers, M.D.; Tridandapani, S.; Kanneganti, T.D.; Amer, A.O. Caspase-7 activation by the Nlrc4/Ipaf inflammasome restricts Legionella pneumophila infection (2009), PLoS Pathog., 5, e1000361.
[Stegh 2008] Stegh, A.H.; Kesari, S.; Mahoney, J.E.; Jenq, H.T.; Forloney, K.L.; Protopopov, A.; Louis, D.N.; Chin, L.; DePinho, R.A. Bcl2L12-mediated inhibition of effector caspase-3 and caspase-7 via distinct mechanisms in glioblastoma (2008), Proc. Natl. Acad. Sci. USA, 105, 10703-10708.
[Karki 2008] Karki, P.; Dahal, G.R.; Shin, S.Y.; Lee, J.S.; Cho, B.; Park, I.S. Efficient cleavage of Bid and procaspase-7 by caspase-2 at lower pH (2008), Protein Pept. Lett., 15, 1044-1049.
[Agniswamy 2009] Agniswamy, J.; Fang, B.; Weber, I.T. Conformational similarity in the activation of caspase-3 and -7 revealed by the unliganded and inhibited structures of caspase-7 (2009), Apoptosis, 14, 1135-1144.
[Lee 2010] Lee, Y.M.; Kang, H.J.; Jang, M.; Kim, M.; Bae, K.H.; Chung, S.J. Large-scale expression in Escherichia coli and efficient purification of precursor and active caspase-7 by introduction of thrombin cleavage sites (2010), Protein Expr. Purif., 69, 29-33.
[Soares 2011] Soares, J.; Lowe, M.M.; Jarstfer, M.B. The catalytic subunit of human telomerase is a unique caspase-6 and caspase-7 substrate (2011), Biochemistry, 50, 9046-9055.
[Edelmann 2011] Edelmann, B.; Bertsch, U.; Tchikov, V.; Winoto-Morbach, S.; Perrotta, C.; Jakob, M.; Adam-Klages, S.; Kabelitz, D.; Schuetze, S. Caspase-8 and caspase-7 sequentially mediate proteolytic activation of acid sphingomyelinase in TNF-R1 receptosomes (2011), EMBO J., 30, 379-394.
[Majerciak 2010] Majerciak, V.; Kruhlak, M.; Dagur, P.K.; McCoy, J.P.; Zheng, Z.M. Caspase-7 cleavage of Kaposi sarcoma-associated herpesvirus ORF57 confers a cellular function against viral lytic gene expression (2010), J. Biol. Chem., 285, 11297-11307.
[Miscione 2010] Miscione, G.P.; Calvaresi, M.; Bottoni, A. Computational evidence for the catalytic mechanism of caspase-7. A DFT investigation (2010), J. Phys. Chem. B, 114, 4637-4645.
[Mills 2012] Mills, E.; Chen, X.; Pham, E.; Wong, S.; Truong, K. Engineering a photoactivated caspase-7 for rapid induction of apoptosis (2012), ACS Synth. Biol., 1, 75-82.
[Cassel 2012] Cassel, J.A.; McDonnell, M.E.; Velvadapu, V.; Andrianov, V.; Reitz, A.B. Characterization of a series of 4-aminoquinolines that stimulate caspase-7 mediated cleavage of TDP-43 and inhibit its function (2012), Biochimie, 94, 1974-1981.
[Brentnall 2013] Brentnall, M.; Rodriguez-Menocal, L.; De Guevara, R.L.; Cepero, E.; Boise, L.H. Caspase-9, caspase-3 and caspase-7 have distinct roles during intrinsic apoptosis (2013), BMC Cell Biol., 14, 32.
[Cassidy 2012] Cassidy, S.K.; Hagar, J.A.; Kanneganti, T.D.; Franchi, L.; Nunez, G.; ORiordan, M.X. Membrane damage during Listeria monocytogenes infection triggers a caspase-7 dependent cytoprotective response (2012), PLoS Pathog., 8, e1002628.
[Boucher 2012] Boucher, D.; Blais, V.; Denault, J.B. Caspase-7 uses an exosite to promote poly(ADP ribose) polymerase 1 proteolysis (2012), Proc. Natl. Acad. Sci. USA, 109, 5669-5674.
[Hill 2016] Hill, M.E.; MacPherson, D.J.; Wu, P.; Julien, O.; Wells, J.A.; Hardy, J.A. Reprogramming caspase-7 specificity by regio-specific mutations and selection provides alternate solutions for substrate recognition (2016), ACS Chem. Biol., 11, 1603-1612 .
[Vance 2017] Vance, N.R.; Gakhar, L.; Spies, M.A. Allosteric tuning of caspase-7 A fragment-based drug discovery approach (2017), Angew. Chem. Int. Ed. Engl., 56, 14443-14447 .
[Martini 2017] Martini, C.; Bedard, M.; Lavigne, P.; Denault, J.B. Characterization of Hsp90 co-chaperone p23 cleavage by caspase-7 uncovers a peptidase-substrate interaction involving intrinsically disordered regions (2017), Biochemistry, 56, 5099-5111 .